Mir146: innate immunity interactions
Curated in InnateDB. Organism: Mus musculus.

Irak2 interacts with Mir146 (transcriptional regulation; Mir146 rna). enzymatic study, peritoneal macrophage, peritoneum, PMID 19596990
Numb interacts with Mir146 (transcriptional regulation; Mir146 rna, Numb dna). fluorescence technology, macrophage, ascites, PMID 24092752
Relb interacts with Mir146 (transcriptional regulation; Mir146 rna, Relb rna). enzymatic study, fibroblast, embryonic fibroblast cell line, PMID 22545247